Pathway: coenzyme A biosynthesis
Organism: Bacillus cereus (strain AH820)

Class: Cofactor biosynthesis

Sub-pathway: CoA from (R)-pantothenate
Step 1 of 5: Type II pantothenate kinase, gene coaW (BCAH820_2903), UniProt B7JSQ5, EC 2.7.1.33
  (R)-pantothenate + ATP = (R)-4'-phosphopantothenate + ADP + H(+) [RHEA:16373]
  Location: Cytoplasm
  Evidence for the pathway: by sequence model
Step 1 of 5: Type III pantothenate kinase, gene coaX (BCAH820_0074), UniProt B7JK73, EC 2.7.1.33
  (R)-pantothenate + ATP = (R)-4'-phosphopantothenate + ADP + H(+) [RHEA:16373]
  Cofactors: NH4(+), K(+)
  Location: Cytoplasm
  Function: Catalyzes the phosphorylation of pantothenate (Pan), the first step in CoA biosynthesis.
  Evidence for the pathway: by sequence model
Step 4 of 5: Phosphopantetheine adenylyltransferase, gene coaD (BCAH820_3943), UniProt B7JK17, EC 2.7.7.3
  (R)-4'-phosphopantetheine + ATP + H(+) = 3'-dephospho-CoA + diphosphate [RHEA:19801]
  Cofactors: Mg(2+)
  Location: Cytoplasm
  Evidence for the pathway: by sequence model
